1-(9Z-hexadecenoyl)-2-(9Z,12Z,15Z-octadecatrienoyl)-sn-glycero-3-phosphoserine (cpd25184) in ModelSEED biochemistry

formula C40H69NO10P, charge -1, mass 755.0; SMILES CC/C=C\C/C=C\C/C=C\CCCCCCCC(=O)O[C@H](COC(=O)CCCCCCC/C=C\CCCCCC)COP(=O)([O-])OC[C@H]([NH3+])C(=O)[O-]; InChIKey URKRITHOCAKBEW-QUQIOBLVSA-M

Synonyms: 1-16:1-2-18:3-phosphatidylserine; 16:1-18:3-PS; phosphatidyl-L-serine (1-16:1-2-18:3)

MetaCyc CPD-8335

Formed in:
- H2O [inside] + ATP [inside] + 1-(9Z-hexadecenoyl)-2-(9Z,12Z,15Z-octadecatrienoyl)-sn-glycero-3-phosphoserine [inside] => ADP [inside] + Phosphate [inside] + H+ [inside] + 1-(9Z-hexadecenoyl)-2-(9Z,12Z,15Z-octadecatrienoyl)-sn-glycero-3-phosphoserine [outside] (rxn18272, EC 3.6.3.1)
- L-Serine + 1-(9Z-hexadecenoyl)-2-(9Z,12Z,15Z-octadecatrienoyl)-sn-glycero-3-phosphoethanolamine <=> Aminoethanol + 1-(9Z-hexadecenoyl)-2-(9Z,12Z,15Z-octadecatrienoyl)-sn-glycero-3-phosphoserine (rxn23680, EC 2.7.8.29)
Consumed in:
- H+ + 1-(9Z-hexadecenoyl)-2-(9Z,12Z,15Z-octadecatrienoyl)-sn-glycero-3-phosphoserine => CO2 + 1-(9Z-hexadecenoyl)-2-(9Z,12Z,15Z-octadecatrienoyl)-sn-glycero-3-phosphoethanolamine (rxn36963, EC 4.1.1.65)